# 7tm d olfactory 7tm d
Organism: Homo sapiens
Source: HPMR, functional category of intercellular communication
Parent category: receptor

Members (119):
- OR10A4, OR10A5, OR10A7, OR10AD1, OR10G8, OR10G9, OR10H1, OR10H2, OR10H3, OR10H4, OR10J1, OR10J5, OR10Q1, OR10S1, OR10T2, OR10X1, OR10Z1, OR11A1, OR11H6, OR12D2, OR12D3, OR13C3, OR13C4, OR13C5, OR13C9, OR14A16, OR14C36, OR14L1, OR1A1, OR1A2, OR1D2, OR1D4, OR1E1, OR1E2, OR1F1, OR1F2P, OR1G1, OR1I1, OR1L8, OR1M1, OR1S1, OR1S2, OR2A4, OR2AG1, OR2AP1, OR2B11, OR2B2, OR2C1, OR2C3, OR2D2
- OR2D3, OR2F1, OR2H1, OR2H2, OR2M5, OR2S2, OR2T10, OR2T12, OR2T34, OR2T4, OR2W1, OR2Y1, OR3A1, OR3A3, OR4C12, OR4D2, OR4F3, OR4K14, OR4L1, OR4S1, OR4S2, OR4X2, OR51A7, OR51B2, OR51B4, OR51E2, OR51F1, OR51L1, OR51S1, OR52A1, OR52B2, OR52R1, OR52W1, OR52Z1P, OR56B4, OR5A2, OR5AR1, OR5B21, OR5D18, OR5I1, OR5L1, OR5M3, OR5M8, OR5P2, OR5P3, OR5T2, OR5V1, OR6A2, OR6C6, OR6K6
- OR6N1, OR6P1, OR6Q1, OR6T1, OR7A17, OR7A5, OR7C2, OR7D2, OR7D4, OR8B12, OR8B4, OR8B8, OR8H1, OR8I2, OR8K3, OR8K5, OR8U3, OR9G4, OR9I1